N-Acetyl-alpha-D-galactosaminyl-(1,3)-[alpha-L-fucosyl-(1,2)]-D- galactoside (cpd03895) in ModelSEED biochemistry

formula C20H34NO15R, charge 0, mass 529.0; SMILES *O[C@@H]1O[C@H](CO)[C@H](O)[C@H](O[C@H]2O[C@H](CO)[C@H](O)[C@H](O)[C@H]2NC(C)=O)[C@H]1O[C@@H]1O[C@@H](C)[C@@H](O)[C@@H](O)[C@@H]1O

Synonyms: A-antigen; Glycoprotein-N-Acetyl-alpha-D-galactosaminyl-(1,3)-[alpha-L-fucosyl- (1,2)]-D-galactose; Glycoprotein-N-Acetyl-alpha-D-galactosaminyl-(1,3)-[alpha-L-fucosyl-(1,2)]-D-galactose; N-Acetyl-alpha-D-galactosaminyl-(1,3)-[alpha-L-fucosyl-(1,2)]-D-galactoside; a [glycoprotein]-N-acetyl-alpha-D-galactosaminyl-(1,3)-[alpha-L-fucosyl-(1,2)]-D-galactose; a histo-blood group substance A; an A antigen; an A histo-blood group antigen

KEGG C06483; MetaCyc A-antigen, GLYCOPROTEIN-ETCETERA-GALACTOSAMINYL-GAL; ChEBI 140559

Formed in:
- UDP-N-acetyl-D-galactosamine + alpha-L-Fucosyl-(1->2)-D-galactosyl-R <=> UDP + H+ + N-Acetyl-alpha-D-galactosaminyl-(1,3)-[alpha-L-fucosyl-(1,2)]-D- galactoside (rxn03059, EC 2.4.1.40)
- UDP-N-acetyl-D-galactosamine + GLYCOPROTEIN-ETCETERA-GALACTOSE <=> UDP + H+ + N-Acetyl-alpha-D-galactosaminyl-(1,3)-[alpha-L-fucosyl-(1,2)]-D- galactoside (rxn17595, EC 2.4.1.40)
- alpha-L-Fucosyl-(1->2)-D-galactosyl-R + UDP-GalNAc <=> UDP + H+ + N-Acetyl-alpha-D-galactosaminyl-(1,3)-[alpha-L-fucosyl-(1,2)]-D- galactoside (rxn43995, EC 2.4.1.40)
Consumed in:
- H2O + N-Acetyl-alpha-D-galactosaminyl-(1,3)-[alpha-L-fucosyl-(1,2)]-D- galactoside <=> Alcohols + N-acetyl-alpha-D-galactosaminyl-(1,3)-[alpha-L-fucosyl-(1,2)]-D-galactose (rxn46650)
- H2O + N-Acetyl-alpha-D-galactosaminyl-(1,3)-[alpha-L-fucosyl-(1,2)]-D- galactoside <=> Acetate + an alpha-D-galactosaminyl-(1->3)-[alpha-L-fucosyl-(1->2)]-beta-D-galactosyl derivative (rxn48936)
- H2O + N-Acetyl-alpha-D-galactosaminyl-(1,3)-[alpha-L-fucosyl-(1,2)]-D- galactoside <=> alpha-L-Fucosyl-(1->2)-D-galactosyl-R + N-acetyl-D-galactosamine (rxn48953)
- H2O + N-Acetyl-alpha-D-galactosaminyl-(1,3)-[alpha-L-fucosyl-(1,2)]-D- galactoside <=> N-Acetyl-D-chondrosamine + alpha-L-Fucosyl-(1->2)-D-galactosyl-R (rxn59617)